ING5 (Homo sapiens): relations recorded in PhosphoSitePlus

ING5 has its phosphorylation controlled by CDK2 [PMID 21983960, 22424773, 25860957].